Pathway: UDP-N-acetyl-alpha-D-glucosamine biosynthesis
Organism: Campylobacter jejuni subsp. jejuni serotype O:2 (strain ATCC 700819 / NCTC 11168)

Class: Nucleotide-sugar biosynthesis

Sub-pathway: N-acetyl-alpha-D-glucosamine 1-phosphate from alpha-D-glucosamine 6-phosphate (route II)
Step 2 of 2: Bifunctional protein GlmU, gene glmU (Cj0821), UniProt Q9PPA2, EC 2.7.7.23, 2.3.1.157
  alpha-D-glucosamine 1-phosphate + acetyl-CoA = N-acetyl-alpha-D-glucosamine 1-phosphate + CoA + H(+) [RHEA:13725]
  N-acetyl-alpha-D-glucosamine 1-phosphate + UTP + H(+) = UDP-N-acetyl-alpha-D-glucosamine + diphosphate [RHEA:13509]
  Cofactors: Mg(2+)
  Location: Cytoplasm
  Function: Catalyzes the last two sequential reactions in the de novo biosynthetic pathway for UDP-N-acetylglucosamine (UDP-GlcNAc). The C-terminal domain catalyzes the transfer of acetyl group from acetyl coenzyme A to glucosamine-1-phosphate (GlcN-1-P) to produce N-acetylglucosamine-1-phosphate (GlcNAc-1-P), which is converted into UDP-GlcNAc by the transfer of uridine 5-monophosphate (from uridine 5-triphosphate), a reaction catalyzed by the N-terminal domain.
  Evidence for the pathway: by sequence model

Sub-pathway: UDP-N-acetyl-alpha-D-glucosamine from N-acetyl-alpha-D-glucosamine 1-phosphate
Step 1 of 1: Bifunctional protein GlmU, gene glmU (Cj0821), UniProt Q9PPA2, EC 2.7.7.23, 2.3.1.157
  alpha-D-glucosamine 1-phosphate + acetyl-CoA = N-acetyl-alpha-D-glucosamine 1-phosphate + CoA + H(+) [RHEA:13725]
  N-acetyl-alpha-D-glucosamine 1-phosphate + UTP + H(+) = UDP-N-acetyl-alpha-D-glucosamine + diphosphate [RHEA:13509]
  Cofactors: Mg(2+)
  Location: Cytoplasm
  Evidence for the pathway: by sequence model
